Reaction: 1-Pentanol + N,N-Dimethyl-4-nitrosoaniline <-> 1-Pentanal + 4-(Hydroxylamino)-N,N-dimethylaniline (SABIO-RK)

Methanosarcina barkeri: With other acceptors (EC 1.1.99). Source: Purification and characterization of an alcohol:N,N-dimethyl-4-nitrosoaniline oxidoreductase from the methanogen Methanosarcina barkeri DSM 804 strain Fusaro (PMID 9342243).
  1-Pentanol + N,N-Dimethyl-4-nitrosoaniline => 4-(Hydroxylamino)-N,N-dimethylaniline + 1-Pentanal; rate law Substrate inhibition; pH 7.2; concentration(1-Pentanol) 0.02 M, concentration(unknown compound) 0.001 mg/ml, Km(N,N-Dimethyl-4-nitrosoaniline) 1.7e-05 M, concentration(N,N-Dimethyl-4-nitrosoaniline) 0 to 3.8e-05 M, Ki(N,N-Dimethyl-4-nitrosoaniline) 8e-05 M
  1-Pentanol + N,N-Dimethyl-4-nitrosoaniline => 4-(Hydroxylamino)-N,N-dimethylaniline + 1-Pentanal; rate law Substrate inhibition; pH 7.2; concentration(1-Pentanol) 0 to 0.02 M, concentration(N,N-Dimethyl-4-nitrosoaniline) 3.8e-05 M, concentration(unknown compound) 0.001 mg/ml, Ki(1-Pentanol) 0.23 M, Km(1-Pentanol) 0.0027 M
  N,N-Dimethyl-4-nitrosoaniline + 1-Pentanol => 1-Pentanal + 4-(Hydroxylamino)-N,N-dimethylaniline; activated by 2-Mercaptoethanol
Rhodococcus erythropolis: NDMA-dependent alcohol dehydrogenase (EC 1.1.99.36), P81747. Source: Nicotinoprotein (NADH-containing) alcohol dehydrogenase from Rhodococcus erythropolis DSM 1069: an efficient catalyst for coenzyme-independent oxidation of a broad spectrum of alcohols and the interconversion of alcohols and aldehydes (PMID 10784035).
  1-Pentanol + N,N-Dimethyl-4-nitrosoaniline => 1-Pentanal + 4-(Hydroxylamino)-N,N-dimethylaniline; rate law Allosteric feedback inhibition; pH 7, 20 °C; concentration(N,N-Dimethyl-4-nitrosoaniline) 2.8e-05 M, Vmax/Km(1-Pentanol) 3.25e+04 s^-1 g^-1, Ki(1-Pentanol) 3.6e-05 M, Km(1-Pentanol) 1e-06 M, Vmax 3.333e-05 mol s^-1 g^-1, concentration(1-Pentanol) 1e-06 to 0.2 M